HCCS (Homo sapiens): relations recorded in Comparative Toxicogenomics Database
Pathway Commons computed the links between genes from records about chemicals. Many just mean that two genes share a chemical or a treatment in the cited papers.

HCCS has its expression controlled by FGF2 [PMID 37664457].
HCCS has its state changed by OGA.
HCCS is affected by 2-methylcholine [PMID 21179406]; CGP 52608 [PMID 28238834]; Lactic Acid [PMID 30851411]; N(alpha)-methyl-L-tryptophan [PMID 31054353]; PhIP [PMID 20816883]; Resveratrol [PMID 23557933]; acrylamide [PMID 32763439]; aflatoxin B1 [PMID 27153756]; aristolochic acid A [PMID 33212167]; atrazine [PMID 22378314]; benzo[a]pyrene [PMID 27901495]; bisphenol A [PMID 31601247]; butanal [PMID 26079696]; copper(II) sulfate [PMID 19549813]; dioxygen [PMID 24236059]; enzyme inhibitor [PMID 23301498]; fulvestrant [PMID 31601247]; hydrogen peroxide [PMID 20044591]; ivermectin [PMID 32959892]; menadione [PMID 20044591]; valproic acid [PMID 23179753, 25979313, 29154799].
HCCS is in a complex with RORA.